SynGO synapse annotation of CDKL5
GO-CAM causal activity model. Organism: Homo sapiens.
Rationale: Figure 2 and Supplementary Fig. S3 CDKL5 knockdown alters spine morphology and excitatory synaptic activity. Literal: "Knockdown neurons showed a significant increase in protrusion density (Fig. 2a-i), and the dendritic protrusions were significantly thinner when compared with controls and showed a filopodia-like morphology (Fig. 2a-i). Notably, some of these thin filopodia-like spines were particularly branched and exhibited an aberrant morphology (middle and bottom panel in the top right of Fig. 2b). Furthermore, the percentage of filopodia-like spines and thin-headed spines increased, whereas the percentage of stubby and mushroom-shaped spines decreased (Fig. 2h,i). We obtained similar results forneurons infected at DIV10 and analysed at DIV15 (data not shown). Conversely, we did not score any significant alteration in dendritic arborization (data not shown). These results indicate that CDKL5 is required for ensuring a correct number of well-shaped spines." "The morphological alterations reported in CDKL5-silenced neurons were associated with a reduction in the number of excitatory synapses and synaptophysin puncta in these neurons (Fig. 2j-s)," "Consistent with the reduced excitatory synapse density, CDKL5 knockdown caused a significant decrease of mEPSCs (Fig. 2t y) but had no significant effect on inhibitory synapse density and accordingly we did not detect any significant changes in miniature inhibitory postsynaptic currents (Supplementary Fig. S3). These results indicate that CDKL5 is necessary for correct dendritic spine structure and synapse activity. Figure 3 CDKL5 knockdown impairs spine structure and excitatory synapse density in vivo. Literal: "Next, we sought to confirm the significance of our findings in vivo by electroporating embryonic day (E)13.5 embryos in utero with a plasmid containing cassettes for independent expression of sh-CDKL5#1 and EGFP. Interestingly, at E18.5, CDKL5-downregulated neurons showed a delay in radial migration. On the contrary, at P11 their relative location within the cerebral cortex was comparable to that of controls, thus indicating a transient delay in the definitive neuronal positioning (Fig. 3a,b and data not shown). Imaging of the GFP-labelled dendritic protrusions at P11, a crucial period of synaptogenesis, showed numerous protrusions with a large fraction having a well-defined head structure, characteristic of mature spines. In agreement with the in vitro studies, sh-CDKL5#1-knockdown cortical pyramidal neurons showed a robust increase in the protrusion density with significantly longer and dysmorphic dendritic protrusions (Fig. 3c-h). Next, we examined whether CDKL5 deficit might affect the number of functional excitatory synapses also in vivo. The density of VGLUT1 puncta identifying excitatory presynaptic buttons was significantly lower in sh-CDKL5#1 than in sh-control pyramidal neurons (Fig. 3e,f,i), confirming that CDKL5 is crucial for dendritic spine morphogenesis and synaptic contact maintenance in vivo." Figure 6 CDKL5-dependent phosphorylation of NGL-1 is necessary for NGL-1 PSD95 binding and correct spine morphogenesis. Literal: "Remarkably, we observed a robust reduction in the level of the NGL-1 PSD95 interaction in CDKL5-knockdown neurons (Fig. 6a). These results indicate that CDKL5 functions in promoting and/or maintaining the NGL-1-PSD95 protein association. NGL-1 phosphorylated residue Ser 631 is very close to the terminal PDZ-binding domain and therefore located at a convenient site for regulating NGL-1-PSD95 interaction. To investigate this, we transfected cells with either NGL-1 or its S631A phospho-mutant in combination with GFP-PSD95, immunoprecipitated the lysates for Myc NGL-1 and measured the amount of associated PSD95. Indeed, the phospho-mutant showed a reduced level of association with PSD95 (Fig. 6a). Next, we examined the ability of the mutant to promote synaptogenesis in hippocampal neurons. Notably, dendritic protrusions were reduced in numbers and showed a significantly elongated morphology (Fig. 6b,c). These alterations are both qualitatively and quantitatively similar to the phenotype observed in CDKL5-downregulated neurons. Therefore, it is plausible that the NGL-1S631A mutant acts through a dominant-negative effect on endogenous NGL-1 and its ability to associate with PSD95. To further strengthen this assumption, the phospho-mimetic NGL-1 mutant S631E was challenged in similar experiments. In particular, this mutant associated better with PSD95 although it was not able to significantly increase spine formation on overexpression (Fig. 6b,c). Despite that, when expressed in CDKL5-knockdown neurons, the mutant was able to restore nearly the correct length and morphology of dendritic spines, but not their numbers (Fig. 6f,g)." 8/11/2017 Pim - CDKL5 is a kinase that reglates NGL-1 PSD95 interactiono via phosphorylation and thereby regulates the morphology of the synapse.. Experimental description: Human CDKL5 cDNA was used: Literal from M&M: "Plasmids and constructs. pEGFP-hCDKL5, pEGFP hCDKL51N, pEGFP-hCDKL51525, pEGFP-hCDKL51781, pEGFP-hCDKL51832, pEGFP-hCDKL5 832-1030 and pEGFP-hCDKL5K42R were described previously." Rat hippocampal cultures were used for the in vitro experiments. Literal from M&M: "Primary hippocampal and cortical cultures. Primary neuronal cultures were prepared as described previously (Ricciardi et al. 2009, Hum. Mol. Genet. 18, 4590-4602)." Mouse brain were used for in utero electroporation Literal from Legend Figure 3: "Representative confocal images of coronal slices of P11 mouse brains transfected with sh-control or sh-CDKL5#1 by in utero electroporation at E13.5."
Gene products: CDKL5

Annotated activities:
1. activity of CDKL5 [RNAi, cell-based assay, confocal microscopy, direct assay, electrophysiology assay, immunodetection assay, over expression analysis: PMID 22922712]
   part of: modulation of chemical synaptic transmission (occurs in glutamatergic synapse (part of hippocampal formation)) [PMID 22922712]
2. activity of CDKL5 [RNAi, cell-based assay, confocal microscopy, direct assay, electrophysiology assay, immunodetection assay, over expression analysis: PMID 22922712]
   part of: modulation of chemical synaptic transmission (occurs in glutamatergic synapse (part of cerebral cortex)) [PMID 22922712]